Reaction: All-trans-Pentaprenyl diphosphate + Isopentenyl diphosphate <-> Diphosphate + all-trans-Hexaprenyl diphosphate (SABIO-RK)